eef2b (ZFIN:ZDB-GENE-030131-5128)
GO-CAM causal activity model. Organism: Danio rerio.

Annotated activities:
- eef2b acts causally upstream of or within cellular response to xenobiotic stimulus [direct assay: PMID 18618001]
- eef2b acts causally upstream of or within chordate embryonic development [mutant phenotype: PMID 16525935]